N-Acetyl-7-O-acetylneuraminate
KEGG compound C04016

Properties:
* Formula: C13H21NO10
* Exact mass: 351.1165
* Mol weight: 351.31

Cross-references:
* PubChem: 6722
* ChEBI: 21498 28944
* NIKKAJI: J1.616.016D
